enilconazole
organism not stated, Comparative Toxicogenomics Database, MeSH C017435

Enilconazole affects the expression of:
- PLAUR, SERPINE1 (PMID 21788198)

Enilconazole results in decreased expression of:
- CCL2 (PMID 21788198)

Enilconazole results in increased expression of:
- CXCL10 (PMID 21788198)
